Glycogen biosynthesis in Escherichia coli O6:K15:H31 (strain 536 / UPEC)

Class: Glycan biosynthesis

Member: Glycogen synthase, gene glgA (ECP_3523), UniProt Q0TC30, EC 2.4.1.21
  [(1->4)-alpha-D-glucosyl](n) + ADP-alpha-D-glucose = [(1->4)-alpha-D-glucosyl](n+1) + ADP + H(+) [RHEA:18189]
  Evidence for the pathway: by sequence model
Member: 1,4-alpha-glucan branching enzyme GlgB, gene glgB (ECP_3526), UniProt Q0TC27, EC 2.4.1.18
  Transfers a segment of a (1->4)-alpha-D-glucan chain to a primary hydroxy group in a similar glucan chain.
  Evidence for the pathway: by sequence model
Member: Glucose-1-phosphate adenylyltransferase, gene glgC (ECP_3524), UniProt Q0TC29, EC 2.7.7.27
  alpha-D-glucose 1-phosphate + ATP + H(+) = ADP-alpha-D-glucose + diphosphate [RHEA:12120]
  Regulation: Allosterically activated by fructose-1,6-bisphosphate (F16BP) and inhibited by AMP.
  Function: Involved in the biosynthesis of ADP-glucose, a building block required for the elongation reactions to produce glycogen. Catalyzes the reaction between ATP and alpha-D-glucose 1-phosphate (G1P) to produce pyrophosphate and ADP-Glc.
  Evidence for the pathway: by sequence model
